Relations of Homo sapiens CORO7 in PhosphoSitePlus, through Pathway Commons

CORO7 has its phosphorylation controlled by SRC [PMID 18581049, 33162394].